# leiomyoma
Organism: Homo sapiens
Source: CancerGeneCensus, tumour types somatic

Members (2):
ALDH2, CCNB1IP1